One subsystem of iRC1080, a genome-scale metabolic model of Chlamydomonas reinhardtii: 3 reactions and 1 gene.

- Farnesyl diphosphate + Isopentenyl diphosphate => Diphosphate + Trans,trans,cis-Geranylgeranyl diphosphate in the cytosol. Trans,trans,cis-geranylgeranyl diphosphate synthase (EC 2.5.1.-), encoded by CRv4_Au5_s17_g7809_t1.
- 7 Isopentenyl diphosphate + Trans,trans,cis-Geranylgeranyl diphosphate => Dehydrodolichol diphosphate + 7 Diphosphate in the cytosol. Dehydrodolichol diphosphate synthase, no gene assigned.
- Dehydrodolichol diphosphate + 2 NADH => Dolichyl diphosphate + 2 NAD+ in the cytosol. Dehydrodolichol diphosphate saturase, no gene assigned.

Subsystem: Terpenoid backbone biosynthesis